PPP2R3B (protein phosphatase 2, regulatory subunit B, beta)
Signalling relations curated in SPIKE. Organism: Homo sapiens.

Member of: PP2A-R (family)
Upstream: UNC5B activates (+) the regulation of DAPK1 by PP2A by dephosphorylation, acting on PPP2R3B [Llambi 2005, PMID 15729359]
Upstream: CREB1 activates (+) PPP2R3B by transcription regulation. CREB1 TF target genes [Sherman 2010, PMID 20864035]
Interacts with: PPP2R1A (IP) [PMID 16189514]